Pathway figure: The MAPK and AQP7 positive feedback loop regulating autophagy and apoptosis under lipotoxicity‐challenge
Paper: Positive feedback loop between MAPK and aquaporin 7 regulates autophagy and apoptosis induced by palmitate in RIN‐m5f cells. Maoqi Wang, et al. FEBS Open Bio. 2025 Jun;15(6). PMC12127872, F6
Automatic matches of the figure's words to Homo sapiens gene names (unchecked): AQP7, CRK, MAPK14, MAPK1, AIMP2, GRAP2, AHSA1, POLDIP2, MAPK11, MAPK12, MAPK13, MAPK8, MAPK9, MAPK10

Caption: Mechanism of the MAPK and AQP7 positive feedback loop regulating autophagy and apoptosis under lipotoxicity‐challenge. Palmitate (or knockdown AQP7) activates p38 and JNK MAPK signaling pathways, thereby suppressing AQP7 expression, which in turn promotes apoptosis and inhibits autophagy in RIN‐m5f cells. In contrast, AQP7 overexpression inhibited PA‐induced apoptosis and rescued PA‐inhibited autophagy by suppressing the p38 and JNK MAPK signaling pathways
